MNXR100354: Glyoxalase III

Reaction: (R)-lactate (MNXM1371362) + H(+) (MNXM1) = methylglyoxal (MNXM310) + H2O (WATER)
Mass and charge balanced.
Compounds:
- (R)-lactate (MNXM1371362; chebi:16004), C3H5O3, charge -1, SMILES C[C@@H](O)C(=O)[O-]
- H(+) (MNXM1; mnx:PROTON), H, charge 1, SMILES [H+]
- methylglyoxal (MNXM310; chebi:17158), C3H4O2, charge 0, SMILES CC(=O)C=O
- H2O (WATER; mnx:WATER), H2O, charge 0, SMILES [H]O[H]
EC numbers: 4.2.1.130 (D-lactate dehydratase)

The same reaction in each source database:
- BiGG GLYOX3 (Glyoxalase III): H+ + D-Lactate = H2O H2O + Methylglyoxal
- KEGG R09796 ((R)-lactate hydro-lyase): (R)-Lactate <=> Methylglyoxal + H2O
- MetaCyc GLYOXIII-RXN: (R)-lactate + H+ <= methylglyoxal + H2O
- Rhea 27754: methylglyoxal + H2O = (R)-lactate + H(+)
- ModelSEED rxn08659 ((R)-lactate hydro-lyase; D-lactate dehydratase; R09796; glyoxalase III; glyoxylase III): H2O + 2-Oxopropanal = H+ + D-Lactate
